small regulatory polypeptide of amino acid response
KEGG ortholog K27347
Symbol: SPAAR, SPAR

Functional classification:
* KEGG Orthology (KO) > Not Included in Pathway or Brite > Unclassified: signaling and cellular processes > Signaling proteins

Genes in model organisms:
* Homo sapiens (human): SPAAR
* Mus musculus (house mouse): Spaar
* Rattus norvegicus (rat): Spaar

References:
* Matsumoto A et al. mTORC1 and muscle regeneration are regulated by the LINC00961-encoded SPAR polypeptide. Nature 541:228-232 (2017) doi:10.1038/nature21034
